MNXR197513: anthocyanidin reductase [(2S)-flavan-3-ol-forming]

Reaction: (+)-epicatechin + 2 NADP(+) = cyanidin + 3 H(+) + 2 NADPH
Mass and charge balanced.
Compounds:
- (+)-epicatechin (MNXM1371116; chebi:76125), C15H14O6, charge 0, SMILES OC1=CC2=C(C[C@H](O)[C@H](C3=CC(O)=C(O)C=C3)O2)C(O)=C1
- NADP(+) (MNXM5; chebi:58349), C21H25N7O17P3, charge -3, SMILES NC(=O)C1=CC=C[N+]([C@@H]2O[C@H](COP(=O)([O-])OP(=O)([O-])OC[C@H]3O[C@@H](N4C=NC5=C4N=CN=C5N)[C@H](OP(=O)([O-])[O-])[C@@H]3O)[C@@H](O)[C@H]2O)=C1
- cyanidin (MNXM1372542; chebi:71682), C15H9O6, charge -1, SMILES [O-]C1=CC(O)=CC2=[O+]C(C3=CC(O)=C(O)C=C3)=C([O-])C=C12
- H(+) (MNXM1; mnx:PROTON), H, charge 1, SMILES [H+]
- NADPH (MNXM738702; chebi:57783), C21H26N7O17P3, charge -4, SMILES NC(=O)C1=CN([C@@H]2O[C@H](COP(=O)([O-])OP(=O)([O-])OC[C@H]3O[C@@H](N4C=NC5=C4N=CN=C5N)[C@H](OP(=O)([O-])[O-])[C@@H]3O)[C@@H](O)[C@H]2O)C=CC1
EC numbers: 1.3.1.112 (anthocyanidin reductase [(2S)-flavan-3-ol-forming])

The same reaction in each source database:
- MetaCyc RXN-17718: (+)-epicatechin + 2 NADP+ <= cyanidin + 2 NADPH + 3 H+
